# RGS7-Gbeta5-Galphaq complex

Organism: Mammalia
Source: CORUM
Purification: fluorescent resonance energy transfer
Reference: PMID 12670932

For the FRET experiments the authors used murine Gbeta5, bovine RGS7, and murine Galphaq.

Subunits (3):
- Gnaq: Guanine nucleotide-binding protein G
- Gnb5: Guanine nucleotide-binding protein subunit beta-5
- RGS7: Regulator of G-protein signaling 7 

Functions: G-protein coupled receptor signaling pathway
